Type: protein
Organism: Homo sapiens

Curated causal relations that act on it:
PRKACA (cAMP-dependent protein kinase catalytic subunit alpha) down-regulates [this protein] by phosphorylation at Ser153 (RKQERAAsAKGAAGA).
  Evidence (PMID 19564421; Homo sapiens): [this protein] becomes phosphorylated by protein kinase a (pka) on ser153, which prevents association of [this protein] with dna and terminates p27(kip1) transcription.

Regulated entity: PHOX2A
Identifier: O14813
Protein name: Paired mesoderm homeobox protein 2A